3-O-acyltransferase
KEGG ortholog K21180
Symbol: sgcD6

Pathways
* Biosynthesis of enediyne antibiotics (map01059)

Functional classification
* KEGG Orthology (KO) > Brite Hierarchies > Protein families: metabolism > Polyketide biosynthesis proteins
* Polyketide biosynthesis proteins > Polyketide tailoring proteins > Others

Cross-references
* COG: COG1835

References
* Liu W et al. Biosynthesis of the enediyne antitumor antibiotic C-1027. Science 297:1170-3 (2002) doi:10.1126/science.1072110
* Van Lanen SG et al. Biosynthesis of the enediyne antitumor antibiotic C-1027 involves a new branching point in chorismate metabolism. Proc Natl Acad Sci U S A 105:494-9 (2008) doi:10.1073/pnas.0708750105
